Drug: Somatrogon (USAN/INN)
KEGG drug D10990
Also called: Somatrogon (genetical recombination) (JAN); Somatrogon-ghla; Ngenla (TN)

[Efficacy]
* Replenisher (somatotoropin)

[Diseases]
* Growth hormone deficiency

[Targets]
* GHR

[Pathways of the targets]
* Neuroactive ligand-receptor interaction (hsa04080)
* Growth hormone synthesis, secretion and action (hsa04935)

[Networks]
* GHRH-GH-IGF signaling (nt06324)

[Classification]
* Anatomical Therapeutic Chemical (ATC) classification > H SYSTEMIC HORMONAL PREPARATIONS, EXCL. SEX HORMONES AND INSULINS > H01 PITUITARY AND HYPOTHALAMIC HORMONES AND ANALOGUES > H01A ANTERIOR PITUITARY LOBE HORMONES AND ANALOGUES > H01AC Somatropin and somatropin agonists > H01AC08 Somatrogon
* USP drug classification > Hormonal Agents, Stimulant/Replacement/Modifying (Pituitary) > Somatrogon
* Therapeutic category of drugs in Japan > 2  Agents affecting individual organs > 24  Hormones > 241  Pituitary hormone preparations > 2412  Anterior pituitary hormones
* Target-based classification of drugs > Signaling molecules and receptors > Cytokine receptors > CSF and other factor receptors > GHR
* New drug approvals in the USA [br08319.html] > New molecular entities and new therapeutic biological products
* New drug approvals in Europe [br08329.html] > European public assessment reports (EPAR) authorised medicine
* New drug approvals in Japan [br08318.html] > Drugs with new active ingredients
* New drug approvals in the USA, Europe and Japan [br08328.html] > Approval dates by FDA, EMA and PMDA

[Comment]
* Therapeutic category: 2412
* ATC code: H01AC08
* Product: D10990<JP/US>

[Cross-references]
* CAS: 1663481-09-1
* PubChem: 342581831
